Ortholog: homrobox protein Hox-C10
KEGG ortholog K17444
Symbol: HOXC10

[Functional classification]
* KEGG Orthology (KO) > Brite Hierarchies > Protein families: genetic information processing > Transcription factors
* Transcription factors > Eukaryotic type > Helix-turn-helix > Homeo domain ANTP: HOXL

[Genes in model organisms]
* Homo sapiens (human): HOXC10
* Mus musculus (house mouse): Hoxc10
* Rattus norvegicus (rat): Hoxc10
* Danio rerio (zebrafish): hoxc10a

[References]
* de Stanchina E et al. Selection of homeotic proteins for binding to a human DNA replication origin. J Mol Biol 299:667-80 (2000) doi:10.1006/jmbi.2000.3782
